Organism: Francisella philomiragia subsp. philomiragia (strain ATCC 25017 / CCUG 19701 / FSC 153 / O#319-036)

Sub-pathway: GMP from XMP (L-Gln route)
Step 1 of 1: GMP synthase [glutamine-hydrolyzing], gene guaA (Fphi_1717), UniProt B0U0B2, EC 6.3.5.2
  XMP + L-glutamine + ATP + H2O = GMP + L-glutamate + AMP + diphosphate + 2 H(+) [RHEA:11680]
  Function: Catalyzes the synthesis of GMP from XMP.
  Evidence for the pathway: by sequence model

Pathway: GMP biosynthesis (purine metabolism) in Francisella philomiragia subsp. philomiragia (strain ATCC 25017 / CCUG 19701 / FSC 153 / O#319-036).
